Curated chemical-gene interactions, Comparative Toxicogenomics Database
Organism: Homo sapiens

Effects on cell and tissue processes:
- [4-amylcinnamoylanthranilic acid co-treated with the compound] inhibits the reaction [[Sodium results in increased dicarboxylic acid transport] which results in increased uptake of diglycolic acid], in Kidney Tubules, Proximal, Cells, Cultured (PMID 36087010)
- [4-amylcinnamoylanthranilic acid co-treated with the compound] inhibits the reaction [[Sodium results in increased succinate import across plasma membrane] which results in increased uptake of Succinic Acid], in Kidney Tubules, Proximal, Cells, Cultured (PMID 36087010)

Compound: 2,3-dimethylsuccinic acid (MeSH C033831)
